Regulator: GLIS3 (GLIS family zinc finger 3)
Species: Homo sapiens
Database: CollecTRI2
Regulator class: DNA-binding transcription factor
Content: signed links from curated resources and from text mining of abstracts (ExTRI2); counts in brackets are statements of an increase or a decrease

Activated targets (13):
- BGLAP (bone gamma-carboxyglutamate protein): ExTRI2, GEREDB (2 up, 0 down); PMID 17488195
- SPP1 (secreted phosphoprotein 1): ExTRI2, GEREDB (2 up, 0 down); PMID 17488195
- TGFB1 (transforming growth factor beta 1): ExTRI2 (2 up, 0 down); PMID 37651918
- FGF18 (fibroblast growth factor 18): ExTRI2, NTNU Curated (2 up, 0 down); PMID 17488195
- NEUROG3 (neurogenin 3): ExTRI2, NTNU Curated (9 up, 0 down); PMID 21786021, 22820919, 31340201, 27813676, 27899417
- CAPG (capping actin protein, gelsolin like): ExTRI2; PMID 36114444
- PPY (pancreatic polypeptide): ExTRI2; PMID 27270601
- SLC5A5 (solute carrier family 5 member 5): ExTRI2; PMID 29083325, 37461635, 36793061
- INS (insulin): ExTRI2, TRRUST, GEREDB, NTNU Curated (19 up, 0 down); PMID 23856252, 19805515, 19264802, 23927931, 21543335, 30094379, 28597135, 20865670 and 6 more
- SLC26A4 (solute carrier family 26 member 4): ExTRI2; PMID 29083325, 36793061
- RUNX2 (RUNX family transcription factor 2): ExTRI2, GEREDB (2 up, 0 down); PMID 17488195
- TH (tyrosine hydroxylase): ExTRI2; PMID 35093813
- MOB1B (MOB kinase activator 1B): ExTRI2 (2 up, 0 down); PMID 37574269

Repressed targets (1):
- PAX6 (paired box 6): GOA; PMID 19264802

Targets with no sign in the literature, given a positive sign by the database's default rules (8):
- ADM2 (adrenomedullin 2): ExTRI2; PMID 36793061
- MAFA (MAF bZIP transcription factor A): ExTRI2, GEREDB, NTNU Curated; PMID 19264802, 31340201
- WNT3A (Wnt family member 3A): ExTRI2; PMID 30376208
- CDH16 (cadherin 16): ExTRI2; PMID 36793061
- PDX1 (pancreatic and duodenal homeobox 1): ExTRI2; PMID 22820919
- CCND2 (cyclin D2): ExTRI2; PMID 23197416
- SRSF6 (serine and arginine rich splicing factor 6): ExTRI2; PMID 33376132, 29246973
- SLC2A2 (solute carrier family 2 member 2): ExTRI2; PMID 31340201
